LIPG (Homo sapiens): relations recorded in Recon X
The pairs below are inferred automatically from reactions and complexes. Any citations are for those, not for the pair itself.

LIPG catalyses a step that precedes the step catalysed by SLC27A4 [PMID 9, 2009, 1379598, 1783385, 2753032, 3304425 and 4 more].
LIPG controls consumption of triglyceride [PMID 1379598, 1783385, 2066663, 2318975, 2753032, 3304425 and 8 more].
LIPG controls production of diglyceride [PMID 1379598, 1783385, 2066663, 2318975, 2753032, 3304425 and 8 more].